Events in order:
1. Molecular initiating event: Activation, Hepatic nuclear receptor(s) [molecular level]
2. Key event: Increased, Hepatic thyroid hormone uptake/transport [tissue level]
3. Key event: Induction, Upregulation of glucuronyltransferase activity [molecular level]
4. Key event: Increased, Clearance of thyroxine from serum [tissue level]
5. Key event: Thyroxine (T4) in serum, Decreased [tissue level]
6. Adverse outcome: Altered, Amphibian metamorphosis [organ level]

Causal links:
- Activation, Hepatic nuclear receptor(s) -> Increased, Hepatic thyroid hormone uptake/transport (adjacent, evidence moderate, quantitative understanding low)
- Activation, Hepatic nuclear receptor(s) -> Induction, Upregulation of glucuronyltransferase activity (adjacent, evidence moderate, quantitative understanding low)
- Increased, Hepatic thyroid hormone uptake/transport -> Thyroxine (T4) in serum, Decreased (adjacent, evidence moderate, quantitative understanding low)
- Induction, Upregulation of glucuronyltransferase activity -> Increased, Clearance of thyroxine from serum (adjacent, evidence moderate, quantitative understanding low)
- Increased, Hepatic thyroid hormone uptake/transport -> Increased, Clearance of thyroxine from serum (adjacent, evidence moderate, quantitative understanding low)
- Increased, Clearance of thyroxine from serum -> Thyroxine (T4) in serum, Decreased (adjacent, evidence moderate, quantitative understanding low)
- Thyroxine (T4) in serum, Decreased -> Altered, Amphibian metamorphosis (non-adjacent, evidence high, quantitative understanding high)

Taxa (evidence): African clawed frog (low)
Life stages: Development (moderate)
Sex: Unspecific (moderate)

Name: Hepatic nuclear receptor activation leading to altered amphibian metamorphosis
Adverse outcome pathway 194, AOP-Wiki. Short name: Hepatic nuclear receptor activation alters metamorphosis

Regulatory relevance (Altered, Amphibian metamorphosis):
Altered metamorphosis is a critical apical endpoint evaluated as part of regulatory test guideline studies (OECD, 2009, 2015; US EPA 2009, 2015). Measurable effects on metamorphic rates can be an indication of endocrine disruption, and more specifically thyroid disruption, due to the requirement of thyroid hormone for amphibians to undergo metamorphosis. Although this outcome is evaluated at the level of the individual organism, delayed or arrested metamorphosis can have implications toward population-level effects; however, significant effects on metamorphic rates are typically considered in a weight-of-evidence evaluation to determine a chemical's potential to cause thyroid disruption.